NUP54 (Homo sapiens): relations recorded in Comparative Toxicogenomics Database
Gene-to-gene relations here were derived automatically, often by joining two papers through a shared chemical. They need not mean that one gene acts on the other.

NUP54 has its state changed by AQP7 [PMID 11972053, 32406909]; AQP9 [PMID 11972053, 19341753, 32406909]; AS3MT [PMID 28537708, 32406909]; CTSL [PMID 23968587, 32406909]; GSTO1 [PMID 16930657, 32406909]; OGA; PNP [PMID 12928150, 19248796, 32406909]; SLCO1B1 [PMID 16479312, 32406909].
NUP54 is affected by CGP 52608 [PMID 28238834]; Cuprizon [PMID 34122009]; FR900359 [PMID 37730182]; Resveratrol [PMID 23557933]; aflatoxin M1 [PMID 30928695]; all-trans-retinoic acid [PMID 21934132, 33167477]; aristolochic acid A [PMID 33212167]; arsenite(3-) [PMID 32406909]; atrazine [PMID 22378314]; benzatropine [PMID 34122009]; benzo[a]pyrene [PMID 27901495]; benzo[a]pyrene diol epoxide I [PMID 26238291]; calcitriol [PMID 21592394]; clozapine [PMID 34122009]; cyclosporin A [PMID 25562108]; dicrotophos [PMID 28302478]; enzyme inhibitor [PMID 23301498]; haloperidol [PMID 34122009]; ivermectin [PMID 32959892]; methotrexate [PMID 24449571]; testosterone [PMID 21592394].
NUP54 is in a complex with G3BP1; RORA.